uridine(34) in tRNA (cpd42183) in ModelSEED biochemistry

Consumed in:
- ATP + Donor-H2 + S-sulfanyl-L-cysteinyl-[protein] + uridine(34) in tRNA <=> PPi + AMP + H+ + Sulfur-Acceptors + L-cysteinyl-[protein] + 2-thiouridine(34) in tRNA (rxn52389)
- H2O + S-Adenosyl-L-methionine + Acetyl-CoA + uridine(34) in tRNA <=> CoA + L-Methionine + 2 H+ + 5'-Deoxyadenosine + carboxymethyluridine(34) in tRNA (rxn54973)
- O2 + Donor-H2 + uridine(34) in tRNA <=> H2O + Sulfur-Acceptors + 5-hydroxyuridine(34) in tRNA (rxn55634)